Curated chemical-gene interactions, Comparative Toxicogenomics Database
Organism: Rattus norvegicus

The compound results in decreased secretion of protein:
- Fshb (PMID 26811345)

The compound results in increased secretion of protein:
- Prl (PMID 26811345)

Effects on cell and tissue processes:
- [the compound affects glutathione metabolic process] which results in decreased abundance of Glutathione, in Uterus (PMID 26811345)
- [the compound affects glutathione metabolic process] which results in decreased abundance of Glutathione, in Ovary (PMID 26811345)
- the compound results in decreased glutathione transferase activity, in Ovary (PMID 26811345)
- the compound results in decreased glutathione transferase activity, in Uterus (PMID 26811345)
- [the compound results in increased membrane lipid catabolic process] which results in increased abundance of Malondialdehyde, in Uterus (PMID 26811345)
- the compound results in increased negative regulation of estrogen secretion, in Plasma (PMID 26811345)
- the compound results in increased negative regulation of glutathione peroxidase activity, in Ovary (PMID 26811345)
- the compound results in increased negative regulation of progesterone secretion, in Plasma (PMID 26811345)
- the compound results in increased negative regulation of superoxide dismutase activity, in Uterus (PMID 26811345)
- the compound results in increased positive regulation of hydrogen peroxide biosynthetic process, in Uterus (PMID 26811345)

Compound: Lumefantrine (MeSH D000078102)
